EC 1.4.3.6: amine oxidase (copper-containing) (BRENDA)
Class: Oxidoreductases > Acting on the CH-NH2 group of donors > With oxygen as acceptor
deleted, this was classified on the basis of cofactor content rather than reaction catalysed and is now known to contain two distinct enzyme activities. It has been replaced by two enzymes, EC 1.4.3.21 (primary-amine oxidase) and EC 1.4.3.22 (diamine oxidase)